Skeletal myofibril development enabled by gne Drer
GO-CAM causal activity model. Organism: Danio rerio.
Gene products: gne

Activities:
1. activity of gne [PMID 36353515]
   is causally upstream of or within skeletal myofibril assembly [PMID 36353515]